A compound

Properties
* Formula: C55H84N17O21S3
* Exact mass: 1414.5190
* Mol weight: 1415.56
* Sequence: 0 Ser  1 Asn  2 Asn  3 His  4 Ala  5 Man  6 Thr  7 beta-Ala 8 Cys  9 Cys
* Type: PKNRP
* Organism: Streptomyces verticillus
* Gene: 0-1 blmVI [UP:Q9FB23]; 1 blmV [UP:Q9FB22]; 2-3 blmX [UP:Q9FB27]; 4 blmIX [UP:Q9FB26]; 5 blmVIII [UP:Q9FB25]; 6 blmVII [UP:Q9FB24]; 7-8 blmIV [UP:Q9FB18]; 9 blmIII [UP:Q9FB17]

Classification
* Lipids > PK  Polyketides > PK14 Non-ribosomal peptide/polyketide hybrids

The compound described above: Bleomycin A2
KEGG compound C06854

Comment
* Component of Bleomycin A

Cross-references
* CAS: 11116-31-7
* PubChem: 9072
* ChEBI: 3139
* LIPIDMAPS: LMPK14000006
* KNApSAcK: C00018738
* J-GLOBAL: J25.633A
